Serine/threonine-protein kinase PAK 4 (gene PAK4, UniProt O96013, HMDBP01267, locus 19q13.2); also called PAK-4, p21-activated kinase 4

Organism: Homo sapiens
EC: 2.7.11.1
General function: Involved in protein kinase activity
Specific function: Activates the JNK pathway. Plays a role in the reorganization of the actin cytoskeleton and in the formation of filopodia. Phosphorylates and inactivates the protein phosphatase SSH1, leading to increased inhibitory phosphorylation of the actin binding/depolymerizing factor cofilin. Decreased cofilin activity may lead to stabilization of actin filaments. Phosphorylates ARHGEF2
Domains: Pkinase (PF00069), PBD (PF00786)

Associated metabolites:
Guanosine triphosphate; Adenosine triphosphate; ADP

Gene Ontology:
Function: purine nucleoside binding; catalytic activity; protein serine/threonine kinase activity; protein kinase activity; transferase activity; transferase activity, transferring phosphorus-containing groups; binding; kinase activity; nucleoside binding; adenyl nucleotide binding; adenyl ribonucleotide binding; atp binding
Process: phosphate metabolic process; cellular metabolic process; phosphorus metabolic process; protein amino acid phosphorylation; phosphorylation; metabolic process

References:
PMID 14702039, PMID 15489334, PMID 18669648, PMID 19690332, PMID 18691976, PMID 19369195, PMID 17081983, PMID 17974005, PMID 17344846, PMID 10574461, PMID 17192257, PMID 9822598, PMID 15660133, PMID 15827085